clk-3 (WB:WBGene00000538)
Organism: Caenorhabditis elegans
Type: Gene Ontology causal activity model

Annotated activities:
- WBGene00000538 acts causally upstream of or within determination of adult lifespan [genetic interaction: PMID 8638122]
- WBGene00000538 acts causally upstream of or within multicellular organism growth [mutant phenotype: PMID 8638122]